Ac-Tyr-OEt
KEGG compound C01657
Also called: N-Acetyl-L-tyrosine ethyl ester; Ethyl N-alpha-acetyl-tyrosinate

Properties
  Formula: C13H17NO4
  Exact mass: 251.1158
  Mol weight: 251.28

Cross-references
  CAS: 840-97-1
  PubChem: 4806
  ChEBI: 177653 28828
  J-GLOBAL: J144.114K
